Lig3 (MGI:MGI:109152)
GO-CAM causal activity model. Organism: Mus musculus.

Annotated activities:
- Lig3 acts causally upstream of or within mitochondrial DNA repair [PMID 21390132]
- Lig3 acts causally upstream of or within negative regulation of DNA recombination [PMID 16648486]
- Lig3 acts causally upstream of or within double-strand break repair via nonhomologous end joining [PMID 21655080]
- Lig3 has protein binding [PMID 9001252]
Other statements:
- Lig3 (located in condensed nuclear chromosome) [PMID 9001252]
- Lig3 (located in synaptonemal complex (part of spermatocyte)) [PMID 9001252]